Receptor: LAMC1
Organism: Homo sapiens
Protein name: Laminin subunit gamma-1

Ligands in cell-cell communication lists:
DAG1 (Dystroglycan 1): listed by Baccin 2019 (via LIANA); most lists have ligand and receptor the other way round